Glycine, serine and threonine metabolism in Plasmodium cynomolgi strain B
Subsystem of iAM_Pc455, a genome-scale metabolic model of Plasmodium cynomolgi strain B. It holds 2 reactions and 3 genes.
The model file names no subsystems; reactions are grouped by the subsystem or pathway that their identifiers have in BiGG, VMH, KEGG or MetaCyc, so a group may be only a fragment of its pathway.

1. Glycine hydroxymethyltransferase  reversible  mitochondrial, EC 2.1.2.1
   L-Serine + 5,6,7,8-Tetrahydrofolate <=> Glycine + H2O + 5,10-Methylenetetrahydrofolate  (mitochondria)
   Genes: PCYB_146130 or PCYB_125900
   Rhea 15481, 15483; KEGG R00945; MetaNetX MNXR100142

2. 5 aminolevulinate synthase, EC 2.3.1.37
   Glycine + H+ + Succinyl-CoA => 5-Amino-4-oxopentanoate + CO2 + CoA  (mitochondria)
   Genes: PCYB_147050
   Rhea 12922, 12924; KEGG R00830; MetaNetX MNXR95695

Genes: PCYB_146130, PCYB_125900, PCYB_147050